# SLX1-SLX4 structure-specific endonuclease complex
Organism: Homo sapiens
Complex Portal accession: CPX-8175

A structure-specific DNA endonuclease that cleaves the phosphodiester backbone on the 3'-side of the DNA branchpoint of branched DNA substrates including stem-loops and Y-structures, replication forks, 5'- and 3'-flaps, and nicked or intact Holliday junctions and is therefore involved in DNA recombination and repair.

Gene Ontology: Slx1-Slx4 complex (GO:0033557); 5'-flap endonuclease activity (GO:0017108); double-strand break repair via homologous recombination (GO:0000724); DNA replication (GO:0006260); nuclear chromosome (GO:0000228)

Components:
- zinc(2+) (CHEBI:29105)
- SLX4 (Structure-specific endonuclease subunit SLX4, UniProt Q8IY92)
- SLX1A (Structure-specific endonuclease subunit SLX1, UniProt Q9BQ83)

EC: 3.1.22
Reactome: R-HSA-5686480
Evidence: physical interaction evidence used in manual assertion (ECO:0000353); intact:EBI-2407989
References: PMID 34804132, PMID 19596236